potassium inwardly-rectifying channel subfamily J member 2
KEGG ortholog K04996
Symbol: KCNJ2, KIR2.1

[Pathways]
* Cholinergic synapse (map04725)
* Oxytocin signaling pathway (map04921)
* Renin secretion (map04924)
* Gastric acid secretion (map04971)

[Diseases]
* Periodic paralysis (H00215)
* Long QT syndrome (H00720)
* Short QT syndrome (H00725)
* Atrial fibrillation (H00731)
* Andersen-Tawil syndrome (H00748)

[Functional classification]
* KEGG Orthology (KO) > Brite Hierarchies > Protein families: signaling and cellular processes > Ion channels
* Ion channels > Voltage-gated cation channels > Potassium channel, inwardly-rectifying (Kir)

[Genes in model organisms]
* Homo sapiens (human): KCNJ2
* Mus musculus (house mouse): Kcnj2
* Rattus norvegicus (rat): Kcnj2
* Danio rerio (zebrafish): kcnj2b, kcnj2a

[Cross-references]
* GO: 0005242 0086008
* TC: 1.A.2.1.2

[References]
* Wood LS et al. Cloning and functional expression of a human gene, hIRK1, encoding the heart inward rectifier K+-channel. Gene 163:313-7 (1995) PMID:7590287
